Pathway figure: Improved virus-induced gene silencing allows discovery of a serpentine synthase gene in Catharanthus roseus
Paper: Improved virus-induced gene silencing allows discovery of a serpentine synthase gene in Catharanthus roseus. Kotaro Yamamoto, et al. Plant Physiol. 2021 Oct;187(2):846-857. PMC8491018, F7

Caption: Proposed model of serpentine biosynthetic pathway in planta. More serpentine than alstonine accumulates in leaf tissues (light green chromatogram) compared to stem (dark green chromatogram). This is consistent with both the substrate specificity of CrSS (highlighted by blue font) and the gene expression profiles of CrSS and CrAS.
